Caption: Model of the role of intracellular β-glucosidases in cellulase induction by lactose in T. reesei. Upon growth of cells on lactose, lactose is either hydrolyzed extracellularly by BGA1 or transported intracellularly by lactose permeases. Further processing of lactose by the intracellular β-glucosidases CEL1a and CEL1b is necessary to initiate the transcriptional induction of genes, including xyr1, crt1, and cellulase genes. A possible signaling cascade may exist that initiates from CRT1 and converges on the β-glucosidase-mediated pathway to ensure efficient induction (dashed line).
Paper: Intracellular β-Glucosidases CEL1a and CEL1b Are Essential for Cellulase Induction on Lactose in Trichoderma reesei. Jintao Xu, et al. Eukaryot Cell. 2014 Aug;13(8):1001-1013. PMC4135799, F9
Pathway figure: Model of the role of intracellular Beta-glucosidases in cellulase induction by lactose in T
